isoxazolin-5-one (cpd33527) in ModelSEED biochemistry

formula C3H3NO2, charge 0, mass 85.062; SMILES O=c1cc[nH]o1; InChIKey HZVPJXOQDCOJRJ-UHFFFAOYSA-N

Synonyms: 1,2-oxazol-5(2H)-one; 3-isoxazolin-5-one; 5(2H)-Isoxazolone

MetaCyc CPD-16448; ChEBI 76851

Consumed in:
- O-Acetyl-L-serine + isoxazolin-5-one => Acetate + H+ + 3-(5-oxoisoxazolin-2-yl)-L-alanine (rxn43560, EC 2.5.1.118)
- O-Acetyl-L-serine + isoxazolin-5-one => Acetate + H+ + 3-(5-oxoisoxazolin-4-yl)-L-alanine (rxn46998, EC 2.5.1.119)